N'-Methyl-2-pyridone-5-carboxamide (cpd03472) in ModelSEED biochemistry

formula C7H8N2O2, charge 0, mass 152.0; SMILES Cn1cc(C(N)=O)ccc1=O; InChIKey JLQSXXWTCJPCBC-UHFFFAOYSA-N

Synonyms: 1-Methyl-5-carboxylamide-2-pyridone; N1-Methyl-2-pyridone-5-carboxamide

KEGG C05842

Formed in:
- 2 H2O + 2 O2 + 1-Methylnicotinamide => 2 H2O2 + N'-Methyl-2-pyridone-5-carboxamide + 1-Methyl-4-pyridone-3-carboximide (rxn02859, EC 1.2.3.1)
- H2O + O2 + 1-Methylnicotinamide => H2O2 + H+ + N'-Methyl-2-pyridone-5-carboxamide (rxn11917, EC 1.2.3.1)